Tetrahydrofolate interconversion in Bacillus thuringiensis (strain Al Hakam)

Class: One-carbon metabolism

Member: Formate--tetrahydrofolate ligase, gene fhs (BALH_1871), UniProt A0RD97, EC 6.3.4.3
  (6S)-5,6,7,8-tetrahydrofolate + formate + ATP = (6R)-10-formyltetrahydrofolate + ADP + phosphate [RHEA:20221]
  Evidence for the pathway: by sequence model
Member: Bifunctional protein FolD, gene folD (BALH_3789), UniProt A0RIH3, EC 1.5.1.5, 3.5.4.9
  (6R)-5,10-methylene-5,6,7,8-tetrahydrofolate + NADP(+) = (6R)-5,10-methenyltetrahydrofolate + NADPH [RHEA:22812]
  (6R)-5,10-methenyltetrahydrofolate + H2O = (6R)-10-formyltetrahydrofolate + H(+) [RHEA:23700]
  Evidence for the pathway: by sequence model
Member: Serine hydroxymethyltransferase, gene glyA (BALH_4816), UniProt A0RLA3, EC 2.1.2.1
  (6R)-5,10-methylene-5,6,7,8-tetrahydrofolate + glycine + H2O = (6S)-5,6,7,8-tetrahydrofolate + L-serine [RHEA:15481]
  Cofactors: pyridoxal 5'-phosphate
  Location: Cytoplasm
  Function: Catalyzes the reversible interconversion of serine and glycine with tetrahydrofolate (THF) serving as the one-carbon carrier. This reaction serves as the major source of one-carbon groups required for the biosynthesis of purines, thymidylate, methionine, and other important biomolecules. Also exhibits THF-independent aldolase activity toward beta-hydroxyamino acids, producing glycine and aldehydes, via a retro-aldol mechanism.
  Evidence for the pathway: by sequence model
